Organism: Saccharomyces cerevisiae S288C
EC: 2.4.2.28
General function: Involved in catalytic activity
Specific function: Seems to be implicated in the regulation of the expression of the ADH2 gene

Pathways:
Methionine metabolism and salvage (PW002384)

Reactions:
phosphate + 5'-S-methyl-5'-thioadenosine => 5-Methylthioribose 1-phosphate + Adenine
phosphate + 5'-Methylthioadenosine => S-Methyl-5-thio-alpha-D-ribose 1-phosphate + Adenine

Metabolites:
5-Methylthioribose 1-phosphate; 5'-Methylthioadenosine; Adenine; phosphate; S-Methyl-5-thio-alpha-D-ribose 1-phosphate; 5'-S-methyl-5'-thioadenosine

Gene Ontology:
Function: catalytic activity; transferase activity; transferase activity, transferring glycosyl groups; transferase activity, transferring pentosyl groups
Process: metabolic process; nitrogen compound metabolic process; cellular nitrogen compound metabolic process; nucleobase, nucleoside, nucleotide and nucleic acid metabolic process; nucleobase, nucleoside and nucleotide metabolic process; nucleoside metabolic process

References:
PMID 14562106, PMID 8807288, PMID 9169871, PMID 14506228

Protein: Multicopy enhancer of UAS2 (MEU1, YLR017W, UniProt Q07938)